Organism: Caenorhabditis elegans

Ligands in cell-cell communication lists:
- smp-1 (Semaphorin-1A): listed by Armingol 2022; Cell migration; secreted; Semaphorin to Plexin (semaphorin receptor); literature supported
- smp-2: listed by Armingol 2022; Cell migration; secreted; Semaphorin to Plexin (semaphorin receptor); literature supported

Receptor: plx-1